EC 2.3.1.22: 2-acylglycerol O-acyltransferase (BRENDA) (part 1 of 3)
Reaction: acyl-CoA + 2-acylglycerol = CoA + diacylglycerol
Class: Transferases > Acyltransferases > Transferring groups other than aminoacyl groups
Synonyms: acyl CoA:monoacylglycerol acyltransferase, acyl CoA:monoacylglycerol acyltransferase-2, acyl coenzyme A-monoglyceride acyltransferase, acyl coenzyme A:diacylglycerol acyltransferase, acyl-CoA:monoacylglycerol acyltransferase, acyl-CoA:monoacylglycerol transferase, acyl-coenzyme A:monoacylglycerol acyltransferase, acylglycerol palmitoyltransferase, DGAT, DGAT1/ARAT, diacylglycerol acyltransferase, GPAT4, LPGAT1, lysophosphatidylglycerol acyltransferase 1, MFAT, MGAT, MGAT1, Mgat2, MGAT3, MGOT1, MGOT2, MGOT3, MOGAT1, MOGAT2, MOGAT3, monoacylglycerol acyltransferase, monoacylglycerol acyltransferase-2, monoacylglycerol O-acyltransferase, monoacylglycerol O-acyltransferase 1, monoglyceride acyltransferase, More, multifunctional O-acyltransferase, OLE3, oleosin 3, palmitoyltransferase, acylglycerol, wax ester synthase/acyl coenzyme A:diacylglycerol acyltransferase, WS/DGAT, [acyl CoA]monoacylglycerol acyltransferase 2
KEGG pathways: Glycerolipid metabolism
MetaCyc pathways: diacylglycerol and triacylglycerol biosynthesis; monoacylglycerol metabolism (yeast)

Manganaro, F.; Kuksis, A. Rapid isolation of a triacylglycerol synthetase complex from rat intestinal mucosa (1985), Can. J. Biochem. Cell Biol., 63, 107-114.
Organisms: Rattus norvegicus
Localisation: microsome; microvillus
Source tissue: small intestine mucosa
Molecular weight: molecular weight for triacylglycerol synthetase complex of EC 2.3.1.20/EC 2.3.1.22 is 350000-370000 Da, gel filtration
Storage: 20°C, the purified enzyme complex EC 2.3.1.20/2.3.1.22 loses 50% of its activity after 2 weeks
Purification: as part of triacylglycerol synthetase complex

Loirdighi, N.; Menard, D.; Delvin, E.; Levy, E. Ontogeny and location of HMG-CoA reductase, ACAT, and MGAT in human small intestine (1997), Am. J. Physiol., 273, G62-G67.
Organisms: Homo sapiens
Natural substrates and products: acyl-CoA + sn-2-monoacylglycerol -> CoA + diacylglycerol (representative enzyme of the neutral lipid pathway)
Source tissue: gut (high levels of activity in developing gut); small intestine mucosa (fetal)

Manganaro, F.; Kuksis, A. Purification and preliminary characterization of 2-monoacylglycerol acyltransferase from rat intestinal villus cells (1985), Can. J. Biochem. Cell Biol., 63, 341-347.
Organisms: Rattus norvegicus
Substrates and products: fatty acyl-CoA + sn-2-monoacylglycerol -> CoA + 1,2-diacylglycerol
Localisation: microvillus
Source tissue: liver; small intestine mucosa (villus cells)
Subunits: x * 37000, SDS-PAGE
Molecular weight: 37000 Da (x * 37000, SDS-PAGE)
pH optimum: 8-9

Coleman, R.A.; Walsh, J.P.; Millington, D.S.; Maltby, D.A. Stereospecificity of monoacylglycerol acyltransferase activity from rat intestine and suckling rat liver (1986), J. Lipid Res., 27, 158-165.
Organisms: Rattus norvegicus
Substrates and products: fatty acyl-CoA + sn-2-monoacylglycerol -> CoA + 1,2-diacylglycerol (product: 88% 1,2-diacylglycerol and 12% 1,3-diacylglycerol); palmitoyl-CoA + sn-2-monooleoylglycerol -> CoA + 1(3)-palmitoyl-2-oleoylglycerol
Localisation: microsome
Source tissue: liver (neonatal); small intestine mucosa

Bierbach, H. Triacylglycerol biosynthesis in human small intestinal mucosa. Acyl-CoA: monoglyceride acyltransferase (1983), Digestion, 28, 138-147.
Organisms: Homo sapiens
Substrates and products: fatty acyl-CoA + sn-2-monoacylglycerol -> CoA + 1,2-diacylglycerol; broad acyl-donor pattern with maximal activities for C10:0 to C16:0, the highest activity with C16:0. Preferential esterification for 2-monoacylglycerols as compared with the 1-isomers; palmitoyl-CoA + sn-2-monooleoylglycerol -> CoA + 1(3)-palmitoyl-2-oleoylglycerol
Inhibitors (-): palmitoyl-CoA (bovine serum albumin protects)
Localisation: microsome
Source tissue: small intestine mucosa
pH optimum: 7.4

Cao, J.; Lockwood, J.; Burn, P.; Shi, Y. Cloning and functional characterization of a mouse intestinal acyl-CoA: monoacylglycerol acyltransferase, MGAT2 (2003), J. Biol. Chem., 278, 13860-13866.
Organisms: Mus musculus
Natural substrates and products: acyl-CoA + sn-2-monoacylglycerol -> CoA + diacylglycerol (the enzyme plays a predominant role in dietary fat absorption in the small intestine, where it catalyzes the first step of triacylglycerol resynthesis in enterocytes for chylomicron formation and secretion); acyl-CoA + sn-2-monoacylglycerol -> CoA + diacylglycerol (MGAT2 may play an important role in dietary fat absorption)
Substrates and products: the enzyme catalyzes the acylation of rac-1-monoacylglycerol, sn-2-monoacylglycerol, and sn-3-monoacylglycerols, the enzyme prefers monoacylglycerols containing unsaturated fatty acyls; oleoyl-CoA + sn-2-monooleoylglycerol -> CoA + sn-1,2(2,3)-dioleoylglycerol
Source tissue: adipose tissue; kidney (MGAT2); kidney (highest expression of MGAT1 mRNA); liver (low expression of MGAT2); skeletal muscle (low expression of MGAT2); small intestine; stomach (MGAT2); stomach (highest expression of MGAT1 mRNA)
Cloning: expression of MGAT2 in AV-12, COS-7 and CACO-2 cell

Bhat, B.G.; Bardes, E.S.G.; Coleman, R.A. Solubilization and partial purification of neonatally expressed rat hepatic microsomal monoacylglycerol acyltransferase (1993), Arch. Biochem. Biophys., 300, 663-669.
Organisms: Rattus norvegicus
Substrates and products: acyl-CoA + sn-2-monolinolenoylglycerol -> CoA + 1-acyl-2-linolenoylglycerol (in preference to sn-2-monooleoylglycerol); acyl-CoA + sn-2-monolinoleoylglycerol -> CoA + 1-acyl-2-linoleoylglycerol (in preference to sn-2-monooleoylglycerol); fatty acyl-CoA + sn-2-monoacylglycerol -> CoA + 1,2-diacylglycerol; palmitoyl-CoA + sn-2-monooleoylglycerol -> CoA + 1(3)-palmitoyl-2-oleoylglycerol
Activators (+): Phospholipid (phosphatidylcholine/phosphatidylserine at 0.025 mg/ml stimulates 80%); sn-1,2-dioleoylglycerol (0.3 mM, stimulates 44%)
Inhibitors (-): beta-octylglucoside (2.5%); CHAPS (1.5%); taurocholate (2%); Triton X-100 (no inhibition)
KM: 0.0065 mM for palmitoyl-CoA; 0.0071 mM for sn-2-monolinolenoylglycerol; 0.011 mM for sn-2-monolinoleoylglycerol; 0.021 mM for sn-2-monooleoylglycerol
Specific activity: 1.219 µmol/min/mg
Localisation: microsome
Source tissue: liver (neonatal)
Purification: partial

Waite, M.; Sisson, P. Utilization of serum lipoprotein lipids by the monoacylglycerol acyltransferase (1976), Biochim. Biophys. Acta, 450, 301-310.
Organisms: Rattus norvegicus
Substrates and products: fatty acyl-CoA + sn-2-monoacylglycerol -> CoA + 1,2-diacylglycerol
Localisation: plasma membrane
Source tissue: liver

Tietz, A.; Weintraub, H.; Peled, Y. Utilization of 2-acyl-sn-glycerol by locust fat body microsomes. Specificity of the acyltransferase system (1975), Biochim. Biophys. Acta, 388, 165-170.
Organisms: Locusta migratoria
Substrates and products: palmitoyl-CoA + 2-palmitoyl-sn-glycerol -> CoA + 1,2-dipalmitoylglycerol; palmitoyl-CoA + sn-2-monooleoylglycerol -> CoA + 1(3)-palmitoyl-2-oleoylglycerol
Activators (+): Tween 20 (maximal stimulation in presence of 1.4 mg/ml)
Inhibitors (-): palmitoyl-CoA (above 0.25 mM)
KM: 0.16 mM for 2-oleoyl-sn-glycerol
Localisation: microsome
Source tissue: fat body
pH optimum: 7

Manganaro, F.; Kuksis, A.; Myher, J.J. Radioassay of the stereospecificity of 2-monoacylglycerol acyltransferase (1982), Anal. Biochem., 119, 4-11.
Organisms: Rattus norvegicus
Protein: Wistar strain, male
Specific activity: radioassay of the stereospecificity
Localisation: microvillus
Source tissue: small intestine mucosa (villus cells)

Short, V.; Brindley, D.N.; Dils, R. A new assay procedure for monoglyceride acyltransferase (1974), Biochem. J., 141, 407-411.
Organisms: Cavia porcellus
Protein: male
Substrates and products: palmitoyl-CoA + 2-hexadecylglycerol -> CoA + 2-hexadecyl-1-palmitoylglycerol; palmitoyl-CoA + 2-palmitoyl-sn-glycerol -> CoA + 1,2-dipalmitoylglycerol; palmitoyl-CoA + rac-1-monopalmitoylglycerol -> CoA + ?; palmitoyl-CoA + sn-2-monooleoylglycerol -> CoA + 1(3)-palmitoyl-2-oleoylglycerol
Specific activity: assay procedure
Localisation: microsome
Source tissue: small intestine mucosa

Coleman, R.A.; Haynes, E.B. Monoacylglycerol acyltransferase. Evidence that the activities from rat intestine and suckling liver are tissue-specific isoenzymes (1986), J. Biol. Chem., 261, 224-228.
Organisms: Rattus norvegicus
Protein: Zivic Miller SD-strain
Natural substrates and products: acyl-CoA + sn-2-monoacylglycerol -> CoA + diacylglycerol (involved in synthesis of triacylglycerols)
Substrates and products: fatty acyl-CoA + sn-2-monoacylglycerol -> CoA + 1,2-diacylglycerol; palmitoyl-CoA + rac-1-monooleoylglycerol -> CoA + ? (intestine, at 78% the rate of sn-2-monooleoylglycerol acylation); palmitoyl-CoA + rac-1-monooleoylglycerol ether -> CoA + ? (intestine, at 45% the rate of sn-2-monooleoylglycerol acylation); palmitoyl-CoA + sn-2-monooleoylglycerol -> CoA + 1(3)-palmitoyl-2-oleoylglycerol (intestine, at 52% the rate of sn-2-monooleoylglycerol acylation); palmitoyl-CoA + sn-2-monooleoylglycerol -> CoA + 1(3)-palmitoyl-2-oleoylglycerol (liver enzyme highly specific for sn-2-monooleoylglycerol)
Activators (+): bovine serum albumin (activation, liver, below 1 mg/ml, inhibitory above, not intestine); deoxycholate (stimulates enzyme from intestinal mucosa)
Inhibitors (-): 2,4,6-Trinitrobenzene sulfonic acid (3 mM, 80% inactivation of liver enzyme, 45% inactivation of intestinal enzyme, palmitate partly protects, enzyme from intestine is less sensitive than enzyme from liver); 2-monooleoylglycerol (high concentration); acetone (10%, liver); bovine serum albumin (activation below 1 mg/ml); deoxycholate (inhibition of liver enzyme); diethyldicarbonate (0.04 mM, 50% inhibition, 0.05 mM palmitate partly protects, completely reversible by 50 mM hydroxylamine, enzyme from intestine is less sensitive than enzyme from liver); EDTA (weak); HgCl2 (weak); MnCl2 (2.5 mM, 86% inhibition of the intestinal enzyme, 40% inhibition of the enzyme from suckling liver); palmitoyl-CoA (high concentration); PCMB; taurocholate; Triton X-100
Localisation: microsome
Source tissue: liver (neonatal); tissue specific isozymes; small intestine mucosa
pH optimum: 7-9
Thermal stability: 48 °C (12 min, microsomes from liver retain 90% of the initial activity); 51 °C (12 min, microsomes from liver lose 23% of the initial activity, microsomes from intestinal mucosa lose 88.5% of control activity)

Lehner, R.; Kuksis, A.; Itabashi, Y. Stereospecificity of monoacylglycerol and diacylglycerol acyltransferases from rat intestine as determined by chiral phase high-performance liquid chromatography (1993), Lipids, 28, 29-34.
Organisms: Rattus norvegicus
Substrates and products: oleoyl-CoA + 1-palmitoyl-sn-glycerol -> CoA + 1-palmitoyl-3-oleoyl-sn-glycerol (product: 1-palmitoyl-3-oleoyl-sn-glycerol is the predominant reaction product); oleoyl-CoA + sn-2-monooleoylglycerol -> CoA + sn-1,2(2,3)-dioleoylglycerol (product: preferentially esterified at sn-1-position, 10% esterification at sn-3-position)
Localisation: microsome
Source tissue: small intestine mucosa

Yen, C.L.E.; Stone, S.J.; Cases, S.; Zhou, P.; Farese, R.V., Jr. Identification of a gene encoding MGAT1, a monoacylglycerol acyltransferase (2002), Proc. Natl. Acad. Sci. USA, 99, 8512-8517.
Organisms: Mus musculus
Protein: Mogat1 (Q91ZV4)
Natural substrates and products: acyl-CoA + sn-2-monoacylglycerol -> CoA + diacylglycerol (in the intestine the enzyme plays a major role in the absorption of dietary fat because resynthesis of triacylglycerol is required for the assembly of lipoproteins that transport absorbed fat to other tissues)
Substrates and products: arachidonoyl-CoA + sn-2-monooleoylglycerol -> CoA + 1-arachidonoyl-2-oleoylglycerol; arachidoyl-CoA + sn-2-monooleoylglycerol -> CoA + 1-arachidoyl-2-oleoylglycerol; lauroyl-CoA + sn-2-monooleoylglycerol -> CoA + 1-lauroyl-2-oleoylglycerol; linoleoyl-CoA + sn-2-monooleoylglycerol -> CoA + 1-linoleoyl-2-oleoylglycerol; n-octanoyl-CoA + sn-2-monooleoylglycerol -> CoA + 1-octanoyl-2-oleoylglycerol; oleoyl-CoA + sn-1-monooleoylglycerol -> CoA + sn-1,3-dioleoylglycerol; oleoyl-CoA + sn-2-monooleoylglycerol -> CoA + sn-1,2(2,3)-dioleoylglycerol; oleoyl-CoA + sn-3-monostearoylglycerol -> CoA + 1-oleoyl-3-stearoylglycerol; palmitoyl-CoA + sn-2-monooleoylglycerol -> CoA + 1(3)-palmitoyl-2-oleoylglycerol; stearoyl-CoA + sn-2-monooleoylglycerol -> CoA + 1-stearoyl-2-oleolyglycerol
Source tissue: brown adipose tissue (MGAT1); kidney; liver (MGAT1); stomach; white adipose tissue (MGAT1)
Subunits: x * 33000, SDS-PAGE
Molecular weight: 33000 Da (x * 33000, SDS-PAGE)
Cloning: expression of MGAT1 cDNA in Spodoptera frugiperda cells

Tumaney, A.W.; Shekar, S.; Rajasekharan, R. Identification, purification, and characterization of monoacylglycerol acyltransferase from developing peanut cotyledons (2001), J. Biol. Chem., 276, 10847-10852.
Organisms: Arachis hypogaea
Natural substrates and products: acyl-CoA + sn-2-monoacylglycerol -> CoA + diacylglycerol (diacylglycerol biosynthetic activity)
Substrates and products: oleoyl-CoA + 1-oleoyl-sn-glycerol -> CoA + 1,2-dioleoyl-sn-glycerol; oleoyl-CoA + 1-palmitoyl-sn-glycerol -> CoA + 1-palmitoyl-3-oleoyl-sn-glycerol; palmitoyl-CoA + 1-palmitoyl-sn-glycerol -> CoA + ?; palmitoyl-CoA + sn-1-monooleoylglycerol -> CoA + ?; stearoyl-CoA + 1-palmitoyl-sn-glycerol -> CoA + ?
Activators (+): oleic acid (stimulates below 0.015 mM); palmitic acid (0.02-0.05 mM, stimulates); phosphatidic acid (stimulates); phosphatidylcholine (stimulates); sphingomyelin (0.0025-0.0075 mM, activates); sphingosine (0.0025-0.0075 mM, activates)
Inhibitors (-): beta-octylglucoside (40 mM, 50% loss of activity); CHAPS (20 mM, complete loss of activity); NaF; Triton X-100 (42% loss of activity)
KM: 0.00565 mM for 1-oleoyl-sn-glycerol; 0.00935 mM for oleoyl-CoA; 0.01639 mM for 1-palmitoylglycerol; 0.01754 mM for palmitoyl-CoA; 0.02566 mM for stearoyl-CoA
Specific activity: 0.0159 µmol/min/mg
Source tissue: cotyledon
Subunits: monomer (1 * 43000, SDS-PAGE)
Molecular weight: 43000 Da (gel filtration)
pH optimum: 7

Mostafa, N.; Bhat, B.G.; Coleman, R.A. Increased hepatic monoacylglycerol acyltransferase activity in streptozotocin-induced diabetes: characterization and comparison with activities from adult and neonatal rat liver (1993), Biochim. Biophys. Acta, 1169, 189-195.
Organisms: Rattus norvegicus
Natural substrates and products: acyl-CoA + sn-2-monoacylglycerol -> CoA + diacylglycerol (the enzyme is developmentally expressed, associated with physiological periods characterized by high rates of lipolysis and depends on fatty acids for energy production. During these periods the enzyme may help to retain essential fatty acids selectively)
Substrates and products: palmitoyl-CoA + sn-2-monooleoylglycerol -> CoA + 1(3)-palmitoyl-2-oleoylglycerol
Metals and ions: Mn2+ (2.5-5 mM, stimulates 160%, enzyme from adult liver)
Activators (+): bovine serum albumin (stimulates)
Inhibitors (-): 2,4,6-Trinitrobenzene sulfonic acid; CaCl2 (12.5 mM, 20-30% inhibition); HgCl2 (0.5 mM, complete inhibition); KI (300 mM, 30% inhibition); MnCl2 (10 mM, 18-25%; 2.5-5 mM, 40% inhibition of enzymne from neonatal liver); NEM (2 mM, 12% inhibition)
Localisation: microsome
Source tissue: liver (adult and neonatal, enhanced expression in diabetes)
pH optimum: 7
Thermal stability: 51 °C (after microsomes from adult liver are incubated for 13 min, they retain 44% of the control activity. After 13.5 min of heating, neonatal liver microsomes retain 90% of the control activity); 56 °C (after microsomes from adult liver are incubated for 13 min, they retain 7% of the control activity. After 13.5 min of heating, neonatal liver microsomes retain 57% of the control activity)

Bhat, B.G.; Wang, P.; Coleman, R.A. Sphingosine inhibits rat hepatic monoacylglycerol acyltransferase in Triton X-100 mixed micelles and isolated hepatocytes (1995), Biochemistry, 34, 11237-11244.
Organisms: Rattus norvegicus
Natural substrates and products: acyl-CoA + sn-2-monoacylglycerol -> CoA + diacylglycerol (the enzyme may be regulated physiologically by specific intermediates of glycerolipid metabolism. In neonatal liver, signal transduction may be linked to the synthesis of complex lipids via the monoacylglycerol pathway)
Activators (+): sphingomyelin (stimulates)
Inhibitors (-): phytosphingosine; sphinganine; sphingosine (IC50 is 9 mol%, inhibits activity in Triton X-100 mixed micelles and isolated hepatocytes); Stearylamine
Source tissue: liver
Purification: partial

Mostafa, N.; Bhat, B.G.; Coleman, R.A. Adipose monoacylglycerol:acyl-conenzyme A acyltransferase activity in the white-throated sparrow (Zonotrichia albicollis): characterization and function in an migratory bird (1994), Lipids, 29, 785-791.
Organisms: Zonotrichia albicollis
Natural substrates and products: acyl-CoA + sn-2-monoacylglycerol -> CoA + diacylglycerol (the specificity of the enzyme for sn-2-monoacylglycerol and the probable enhanced affinity for sn-2-monoacylglycerols of specific acyl chains may allow selected omega6 and omega3 fatty acids to be retained within the adipocyte, while nonessential fatty acids are released for beta-oxidation in flight muscles)
Substrates and products: linoleoyl-CoA + sn-2-monooleoylglycerol -> CoA + 1-linoleoyl-2-oleoylglycerol; palmitoyl-CoA + sn-1-monooleoylglycerol -> CoA + ? (at 7.5% of the activity with sn-2-monooleoylglycerol); palmitoyl-CoA + sn-1-monooleylglycerol ether -> CoA + ? (at 5.7% of the activity with sn-2-monooleoylglycerol); palmitoyl-CoA + sn-2-monooleoylglycerol -> CoA + 1(3)-palmitoyl-2-oleoylglycerol; palmitoyl-CoA + sn-2-monooleylglycerol -> CoA + 2-oleyl-1-palmitoylglycerol (at 5.7% of the activity with sn-2-monooleoylglycerol)
Metals and ions: Ba2+ (stimulates); Ca2+ (stimulates); CuCl2 (2.5 mM, stimulation); Mn2+ (stimulates); Na+ (minimal stimulation)
Inhibitors (-): Co2+; CuCl2 (10 mM); Fe2+; Zn2+
KM: 0.047 mM for linoleoyl-CoA
Source tissue: adipose tissue; liver

Coleman, R.A.; Wang, P.; Bhat, B.G. Diradylglycerols alter fatty acid inhibition of monoacylglycerol acyltransferase activity in Triton X-100 mixed micelles (1998), Biochemistry, 37, 5916-5922.
Organisms: Rattus norvegicus
Activators (+): sn-1,2-dioleoylglycerol (cooperative activator, reverses the 50% inhibition caused by 10 mol%)
Inhibitors (-): oleic acid
Localisation: microsome
Source tissue: liver

Yen, C.L.; Farese, R.V., Jr. MGAT2, a monoacylglycerol acyltransferase expressed in the small intestine (2003), J. Biol. Chem., 5, 1-24.
Organisms: Homo sapiens, Mus musculus
Natural substrates and products: acyl-CoA + sn-2-monoacylglycerol -> CoA + diacylglycerol [Mus musculus]; acyl-CoA + sn-2-monoacylglycerol -> CoA + diacylglycerol (the enzyme plays a major role in the absorption of dietary fat by catalyzing the resynthesis of triacylglycerol in enterocytes) [Homo sapiens]
Substrates and products: oleoyl-CoA + 1-monooleoylglycerol -> CoA + dioleoylglycerol [Homo sapiens]; oleoyl-CoA + sn-2-monooleoylglycerol -> CoA + sn-1,2(2,3)-dioleoylglycerol [Mus musculus, Homo sapiens]
Source tissue: small intestine [Mus musculus]
Cloning: expression in COS-7 cells [Homo sapiens]

Lockwood, J.F.; Cao, J.; Burn, P.; Shi, Y. Human intestinal monoacylglycerol acyltransferase: differential features in tissue expression and activity (2003), Am. J. Physiol., 285, E927-937.
Organisms: Homo sapiens
Protein: MOGAT2 (Q3SYC2) (isoform MGAT2)
Substrates and products: rac-1-linolenoylglycerol + oleoyl-CoA -> 1-linolenoyl-3-oleoylglycerol + CoA; rac-1-linoleoylglycerol + oleoyl-CoA -> 1-linoleoyl-3-oleoylglycerol + CoA; rac-1-oleoylglycerol + oleoyl-CoA -> 1,3-dioleoylglycerol + CoA; sn-2-oleoylglycerol + oleoyl-CoA -> 2,3-dioleoylglycerol + CoA
Source tissue: liver (significant level of mRNA, little enzymic activity); small intestine
Subunits: x * 38200, deduced from gene sequence
Molecular weight: 38200 Da (x * 38200, deduced from gene sequence)

Stoveken, T.; Kalscheuer, R.; Malkus, U.; Reichelt, R.; Steinbuchel, A. The wax ester synthase/acyl coenzyme A:diacylglycerol acyltransferase from Acinetobacter sp. strain ADP1: characterization of a novel type of acyltransferase (2005), J. Bacteriol., 187, 1369-1376.
Organisms: Acinetobacter sp., Acinetobacter sp. ADP1
Protein: gene atfA [Acinetobacter sp., Acinetobacter sp. ADP1]
Substrates and products: the bifunctional enzyme catalyzes the reaction of EC 2.3.1.22, acyl coenzyme A:diacylglycerol acyltransferase, and of EC 2.3.1.75, wax ester synthase, overview, linear acyl acceptor specificity, C14-C18 acceptor substrates in the wax ester synthase reaction are preferred, overview [Acinetobacter sp., Acinetobacter sp. ADP1]; palmitoyl-CoA + 1,2-dipalmitoylglycerol -> CoA + tripalmitoylglycerol (i.e. 1,2-dipalmitin) [Acinetobacter sp., Acinetobacter sp. ADP1]; palmitoyl-CoA + 1,3-dipalmitoylglycerol -> CoA + tripalmitoylglycerol (i.e. 1,2-dipalmitin) [Acinetobacter sp., Acinetobacter sp. ADP1]; palmitoyl-CoA + 2,3-dipalmitoylglycerol -> CoA + tripalmitoylglycerol (i.e. 1,2-dipalmitin) [Acinetobacter sp., Acinetobacter sp. ADP1]
Specific activity: 0.118 µmol/min/mg (purified recombinant enzyme, substrates palmitoyl-CoA and 1,3-dipalmitoylglycerol) [Acinetobacter sp.]; 0.211 µmol/min/mg (purified recombinant enzyme, substrates palmitoyl-CoA and 1,2-dipalmitoylglycerol) [Acinetobacter sp.]
Localisation: lipid particle (mainly) [Acinetobacter sp.]; membrane (small enzyme amout) [Acinetobacter sp.]; determination of subcellular distribution, overview [Acinetobacter sp.]
Subunits: dimer (2 * 53000, recombinant enzyme, SDS-PAGE) [Acinetobacter sp.]; monomer (1 * 53000, recombinant enzyme, SDS-PAGE) [Acinetobacter sp.]
Molecular weight: 38000 Da (recombinant enzyme, gel filtration, monomeric form) [Acinetobacter sp.]; 53000 Da (1 * 53000, recombinant enzyme, SDS-PAGE) [Acinetobacter sp.]; 53000 Da (2 * 53000, recombinant enzyme, SDS-PAGE) [Acinetobacter sp.]; 94100 Da (recombinant enzyme, gel filtration, dimeric form) [Acinetobacter sp.]
pH optimum: 8 (in phosphate buffer) [Acinetobacter sp.]
Temperature optimum: 35 °C (assay at) [Acinetobacter sp.]
Storage: -70°C, purified recombinant enzyme, no significant loss after several months [Acinetobacter sp.]
Cloning: gene atfA, expression of the soluble enzyme in Escherichia coli strain BL21(DE3) [Acinetobacter sp.]
Purification: recombinant soluble enzyme from Escherichia coli strain BL21(DE3) by cation exchange, hydrophobic interaction, and anion exchange chromatography, 18.7fold [Acinetobacter sp.]
Names used: acyl coenzyme A:diacylglycerol acyltransferase [Acinetobacter sp.]; cf. EC 2.3.1.75 [Acinetobacter sp.]; wax ester synthase/acyl coenzyme A:diacylglycerol acyltransferase [Acinetobacter sp.]; WS/DGAT [Acinetobacter sp.]

Cheng, D.; Nelson, T.C.; Chen, J.; Walker, S.G.; Wardwell-Swanson, J.; Meegalla, R.; Taub, R.; Billheimer, J.T.; Ramaker, M.; Feder, J.N. Identification of acyl coenzyme A:monoacylglycerol acyltransferase 3, an intestinal specific enzyme implicated in dietary fat absorption (2003), J. Biol. Chem., 278, 13611-13614.
Organisms: Homo sapiens
Protein: MOGAT3 (Q86VF5) (isoform MGAT3)
Substrates and products: fatty acyl-CoA + sn-2-monoacylglycerol -> CoA + 1,2-diacylglycerol (2-monoacylglycerol is preferred substrate)
Localisation: endoplasmic reticulum; membrane (transmembrane protein)
Source tissue: intestine (highest level in ileum)

Cao, J.; Hawkins, E.; Brozinick, J.; Liu, X.; Zhang, H.; Burn, P.; Shi, Y. A predominant role of acyl-CoA:monoacylglycerol acyltransferase-2 in dietary fat absorption implicated by tissue distribution, subcellular localization, and up-regulation by high fat diet (2004), J. Biol. Chem., 279, 18878-18886.
Organisms: Mus musculus
Protein: isoform MGAT2
Natural substrates and products: predominant role of enzyme in dietary fat absorption
Localisation: endoplasmic reticulum
Source tissue: intestine (small intestine with proximal-to-distal gradient); not: stomach, cecum, colon, rectum, kidney, liver
Application: medicine (enzyme expression is not affected during diabetes, while total intestinal activity is significantly increased. Up-regulation of both enzyme expression and activity in animals fed with high fat diet)

Yen, C.L.; Brown Iv, C.H.; Monetti, M.; Farese, R.V., Jr. A human skin multifunctional O-acyltransferase that catalyzes the synthesis of acylglycerols, waxes, and retinyl esters (2005), J. Lipid Res., 46, 2388-2397.
Organisms: Homo sapiens
Natural substrates and products: 2-monooleoylglycerol + palmitoyl-CoA -> 2-oleoyl-3-palmitoylglycerol + CoA; the multifunctional enzyme plays an important role in lipid metabolism in human skin
Substrates and products: the multifunctional O-acetyltransferase is catalyzing the reactions of the monoacylglycerol transferase, of the diacylglycerol transferase, EC 2.3.1.20, of the wax synthase, EC 2.3.1.75, and of the acyl-CoA:retinol acyltransferase, EC 2.3.1.76, overview
Metals and ions: Mg2+
Localisation: membrane
Source tissue: adipose tissue; liver (very low expression level); lung; pancreas (very low expression level); skin (high expression level); testis
pH optimum: 7.4 (assay at)
Temperature optimum: 25 °C (assay at)
Cloning: chromosomal location, expression of the FLAG-tagged enzyme in Spodoptera frugiperda Sf9 cells and in COS-7 cells
Names used: acyl-CoA:monoacylglycerol acyltransferase; MFAT; MGAT; the enzyme belongs to the acyl-CoA:diacylglycerol acyltransferase 2/acyl-CoA:monoacylglycerol acyltransferase, MGAT, gene family; multifunctional O-acyltransferase

Orland, M.D.; Anwar, K.; Cromley, D.; Chu, C.; Chen, L.; Billheimer, J.T.; Hussain, M.M.; Cheng, D. Acyl coenzyme A dependent retinol esterification by acyl coenzyme A:diacylglycerol acyltransferase 1 (2005), Biochim. Biophys. Acta, 1737, 76-82.
Organisms: Homo sapiens
Protein: isozyme DGAT1
Natural substrates and products: acyl-CoA + 1,2-diacylglycerol -> CoA + triacylglycerol
Substrates and products: isozyme DGAT1 also performs the reaction of the retinol O-fatty-acyltransferase, EC 2.3.1.76
Inhibitors (-): XP620 (selective isozyme DGAT1 inhibitor, inhibits the diacylglycerol acyltransferase and the retinol acyltransferase activities at the retinol recognition site)
Ki: inhibition kinetics depend highly on retinol concentration, overview, recombinant enzyme
Localisation: membrane; microsome
Source tissue: Caco-2 cell
Names used: acyl coenzyme A:diacylglycerol acyltransferase; DGAT; DGAT1/ARAT; cf. EC 2.3.1.76

Oxley, A.; Torstensen, B.E.; Rustan, A.C.; Olsen, R.E. Enzyme activities of intestinal triacylglycerol and phosphatidylcholine biosynthesis in Atlantic salmon (Salmo salar L.) (2005), Comp. Biochem. Physiol. B, 141B, 77-87.
Organisms: Salmo salar
Natural substrates and products: palmitoyl-CoA + sn-1,2-dioleoylglycerol -> CoA + 1,2-dioleoyl-3-palmitoylglycerol
Inhibitors (-): bovine serum albumin (47% inhibition at 1 mg/ml, inhibition of Mg2+ and bovine serum albumin is antagonistic); Ca2+ (14% inhibition at 2.5 mM); Mg2+ (66% inhibition at 8 mM); Mn2+ (85.5% inhibition at 2.5 mM, inhibition of Mg2+ and bovine serum albumin is antagonistic)
Localisation: microsome
Source tissue: enterocyte; intestine
pH optimum: 7.8 (assay at)
Temperature optimum: 15 °C (assay at)
Names used: DGAT; diacylglycerol acyltransferase

Yen, C.L.; Monetti, M.; Burri, B.J.; Farese, R.V. The triacylglycerol synthesis enzyme DGAT1 also catalyzes the synthesis of diacylglycerols, waxes, and retinyl esters (2005), J. Lipid Res., 46, 1502-1511.
Organisms: Mus musculus
Natural substrates and products: 2-monooleoylglycerol + palmitoyl-CoA -> 2-oleoyl-3-palmitoylglycerol + CoA
Substrates and products: DGAT1 is catalyzing the reactions of the monoacylglycerol transferase, EC 2.3.1.22, of the diacylglycerol transferase, EC 2.3.1.20, of the wax synthase, EC 2.3.1.75, and of the acyl-CoA:retinol acyltransferase, EC 2.3.1.76, overview
Localisation: membrane
Source tissue: liver
Names used: MGAT; cf. EC 2.3.1.20

Shi, Y.; Cheng, D. Beyond triglyceride synthesis: The dynamic functional roles of MGAT and DGAT enzymes in energy metabolism (2009), Am. J. Physiol. Endocrinol. Metab., 297, E10-8.
Organisms: Mammalia, no activity in Rodentia
Protein: higher mammals, humans, not in rodents [Mammalia]
Natural substrates and products: monoacylglycerol + fatty acyl-CoA -> diacylglycerol + CoA (monoacylglycerol pathway predominates in enterocytes after feeding, when large amounts of 2-monoacylglycerols and fatty acids are released from the digestion of dietary lipids) [Mammalia]; monoacylglycerol + fatty acyl-CoA -> diacylglycerol + CoA (monoacylglycerol pathway predominates in enterocytes after feeding, when large amounts of 2-monoacylglycerols and fatty acids are released from the digestion of dietary lipids, also active in adipose tissue) [Mammalia]
Function: malfunction (mice with targeted inactivation of the MGAT2 gene exhibit a delay in dietary fat absorption, however, in contrast to knockout mice that absorb normal quantities of fat) [Mammalia]; metabolism (monoacylglycerol pathway followed by diacylglycerol acyltransferase activity to produce triacylglycerol) [Mammalia]; metabolism (monoacylglycerol pathway is followed by diacylglycerol acyltransferase activity to produce triacylglycerol) [Mammalia]; physiological function (besides being the substrates for monoacylglycerol acyltransferase, monoacylglycerols, especially 2-acylglycerol, function as endogenous ligand for endocannaboid receptors, thus stimulating appetite) [Mammalia]; physiological function (involved in functions such as intestinal fat absorption, lipoprotein assembly, adipose tissue formation, signal transduction, satiety, lactation, for example by the modulation of intracellular levels of monoacylglycerols and diacylglycerols) [Mammalia]; physiological function (involved in functions such as intestinal fat absorption, lipoprotein assembly, adipose tissue formation, signal transduction, satiety, lactation, for example by the modulation of intracellular levels of monoacylglycerols and diacylglycerols, 2-acylglycerol functions as endogenous ligand for endocannaboid receptors, stimulating appetite) [Mammalia]; physiological function (involved in functions such as intestinal fat absorption, lipoprotein assembly, adipose tissue formation, signal transduction, satiety, lactation, for example by the modulation of intracellular levels of monoacylglycerols and diacylglycerols, 2-acylglycerol functions as endogenous ligand for endocannaboid receptors, stimulating apppetite) [Mammalia]
Expression: up-regulated (diabetes, obesity, and lactation induce liver monoacylglycerol acyltransferase activity in rodents that is correlated with increased fat absorption) [Mammalia]
Localisation: endoplasmic reticulum [Mammalia]
Source tissue: adipose tissue [Mammalia]; adipose tissue (MGAT1) [Mammalia]; enterocyte (uptake of monoacylglycerol and fatty acids, resynthesized into triacylglycerols, packaged into chylomicrons, and secreted into circulation) [Mammalia]; kidney [Mammalia]; kidney (MGAT1) [Mammalia]; small intestine (highest expression in midgut) [Mammalia]; small intestine (MGAT2, MGAT3) [Mammalia]; stomach (MGAT1) [Mammalia]; stomach (most prominent expression) [Mammalia]
Variants: MGAT2 knockout mice exhibit a reduction of metabolic efficiency and increased thermogenic energy expenditure when fed a high-fat diet, they are protected from developing obesity, fatty liver, hyperlipidemia, and glucose intolerance despite chronic high-fat feeding [Mammalia]
Application: medicine (selective inhibition may provide a novel treatment for obesity and its related metabolic complications, defective triacylglycerol synthesis and storage can lead to severe insulin resistance, excess triacylglycerol accumulation leads to obesity, ectopic storage in nonadipose tissues such as liver and skeletal muscle is associated with insulin resistance) [Mammalia]
Names used: MGAT [Mammalia]; MGAT1 [Mammalia]; Mgat2 (activity is mirroring dietary fat absorption) [Mammalia]; MGAT3 (small intestine, only in higher mammals and humans, not in rodents, more homology with DGAT2 than with other MGAT isoforms) [Mammalia]; monoacylglycerol acyltransferase [Mammalia]